Reaction: pentanoyl-CoA (MNXM1104372) + propanoyl-CoA (MNXM1364266) = 3-oxo-2-propylpentanoyl-CoA (MNXM1132475) + CoA (MNXM727276)
Mass and charge balanced.

The same reaction in each source database:
- MetaCyc: pentanoyl-CoA + propanoyl-CoA <=> 3-oxo-2-propylpentanoyl-CoA + coenzyme A

Names: acetyl-CoA C-acyltransferase
EC numbers: 2.3.1.16 (acetyl-CoA C-acyltransferase)
Source identifiers: MetaCyc RXN-21768
MetaNetX MNXR193398
